Possible Homo sapiens genes, matched automatically to the figure's text: MDM2, MTOR, TIGAR, G6PD

Caption: (A) Functional p53 control of cell growth and oxidative metabolism. p53 plays a role in its own regulation by diminishing the inhibition of MDM2 which mediates p53 ubiquitination, through a feedback loop involving miR-25 and -32 (Suh et al., ). p53 also has a role in inhibiting the activity of oncogenic pathways, including mTOR and PI3K/Akt, halting cell cycle progression whilst DNA is repaired (Budanov and Karin, ). This cell cycle blockade can be alleviated by MDM2 (Reifenberger et al., ). This also alleviates the glycolytic switch inferred by the pathways. Additionally, p53 also has its own roles in diminishing glycolysis both directly and indirectly through TIGAR transcription (Bensaad et al., ). (B) Differential response of p53 to different forms of damage. Activation of p53 due to DNA damage (shown in green), results in the suppression of phosphoglycerate mutase (PGM) causing inhibition of the glycerate reduction. This process allows activation of the non-oxidative arm of the PPP and production of R5P for DNA repair, instead of channeling glycolytic intermediates through the glycolytic pathway (Kondoh et al., ; Deberardinis et al., ; Levine and Puzio-Kuter, ). Additionally, activation of p53 by oxidative damage (shown in blue) inhibits the degradation of G6P-dehydrogenase (G6PD), stimulating the oxidative PPP phase and NADPH production to counter-act ROS and oxidation (Jiang et al., ). These pathways provide protection from extensive DNA and oxidative damage in cancer cells expressing functional p53. However, under conditions where p53 has been activated in response to other stimuli such as energy deprivation (shown in orange), p53 can inhibit these pathways to free-up glycolytic intermediates for pyruvate formation and Kreb's cycle entry (Boros et al., ; Christofk et al., ).
Paper: Metabolic Reprogramming in Glioma. Marie Strickland, et al. Front Cell Dev Biol. 2017;5:43. PMC5405080, Figure 9
Pathway figure: Functional p53 control of cell growth and oxidative metabolism
